Transcription and export complex 2
Organism: Homo sapiens
Source: HGNC, mainclass

Members (5):
- CETN2, ENY2, MCM3AP, PCID2, SEM1